ala-L-asp-L (cpd11593) in ModelSEED biochemistry

formula C7H11N2O5, charge -1, mass 203.0; SMILES C[C@H]([NH3+])C(=O)N[C@@H](CC(=O)[O-])C(=O)[O-]; InChIKey XAEWTDMGFGHWFK-IMJSIDKUSA-M

Synonyms: (2S)-2-{[(2S)-2-azaniumylpropanoyl]amino}succinate; AD(1-); L-Ala-L-Asp(1-); L-alanyl-L-aspartate; L-alanyl-L-aspartate(1-); ala-asp; alanylaspartate(1-)

MetaCyc CPD-13404; ChEBI 74363

Formed in:
- H2O [inside] + ATP [inside] + ala-L-asp-L [outside] => ADP [inside] + Phosphate [inside] + H+ [inside] + ala-L-asp-L [inside] (rxn05533, EC 3.6.3.23, 3.A.1.5.-)
- H+ [outside] + ala-L-asp-L [outside] <=> H+ [inside] + ala-L-asp-L [inside] (rxn12628)
Consumed in:
- H2O + ala-L-asp-L <=> L-Alanine + L-Aspartate (rxn12633, EC 3.4.13.18)